Caption: Schematic models comparing the E. coli FtsEX-EnvC-Amidase complex that functions during division (left) with the B. subtilis SweDC-FtsEX-CwlO elongation hydrolase complex (right). In E. coli, FtsE (E)—FtsX (X) complex promotes divisome assembly [, ] and regulates septal cell wall cleavage by the amidases AmiA and AmiB (Ami) via the coiled-coil domain-containing regulator EnvC [, ]. FtsEX has been found to interact with FtsZ (Z) [] and FtsA (A) [] and FtsEX ATPase activity is required for both PG synthesis [, ] and amidase activity []. SweD and SweC reside in a membrane complex with FtsEX and function as co-factors in regulating the D,L-endopeptidase activity of CwlO. Based on ribosome profiling and our two-hybrid analysis, the stoichiometry of the SweD-SweC-FtsE-FtsX complex is proposed to be 4:2:2:2. Our analysis suggests that SweDC regulate the FtsEX ATPase activity. Genetic evidence suggests that the hydrolase complex functions in the same pathway as the peptidoglycan elongation machinery (not depicted) []. Whether this is direct or indirect is currently unknown.
Paper: SweC and SweD are essential co-factors of the FtsEX-CwlO cell wall hydrolase complex in Bacillus subtilis. Yannick R. Brunet, et al. PLoS Genet. 2019 Aug;15(8):e1008296. PMC6705773, F8
Pathway figure: SweC and SweD are essential co-factors of the FtsEX-CwlO cell wall hydrolase complex in Bacillus subtilis
